Automatic matches of the figure's words to Homo sapiens gene names (unchecked): CD4, LCK, ZAP70, ITK, LAT, PLCG1
Automatic matches of the figure's words to Mus musculus gene names (unchecked): Cd4, Lck, Zap70, Itk, Lat, Plcg1

Caption: Multiple proteins in the TCR signaling pathway are regulated by palmitoylation. Key components involved in the signaling pathway are shown. Palmitoylation is indicated by red squiggly lines.
Paper: Protein cysteine palmitoylation in immunity and inflammation. Hening Lin. FEBS J. ;288(24):7043-7059. PMC8872633, F4
Pathway figure: Protein cysteine palmitoylation in immunity and inflammation
